iB21_1397: Lipopolysaccharide Biosynthesis Recycling
Organism: Escherichia coli BL21(DE3)
2 reactions and 6 genes.

1. Phosphoethanolamine lipid IVa transport via vector periplasm to extracellular
   1' Phosphoethanolamin lipidIVa [periplasm] -> Periplasmic lipid A binding protein [periplasm] + 1' Phosphoethanolamin lipidIVa [extracellular space]
   Genes: lptD and lptE

2. Phosphoethanolamine lipid IVa transport via vector periplasm to extracellular
   Periplasmic lipid A binding protein + 1' Phosphoethanolamin lipidIVa -> 1' Phosphoethanolamin lipidIVa  (periplasm)
   Genes: (lptB and lptF and lptG) or (lptB and lptF and lptG and lptC)

Genes: lptD, lptE, lptB, lptF, lptG, lptC